MIR517A: innate immunity interactions
Curated in InnateDB. Organism: Homo sapiens.

- MIR517A interacts with TNIP1 (transcriptional regulation; MIR517A rna, TNIP1 rna). enzymatic study, epithelial cell, embryonic kidney cell line, PMID 23448136